Fatty acid metabolism in Sus scrofa (Pig)

Class: Lipid metabolism

Member: Cytochrome P450 2E1, gene CYP2E1, UniProt P79383, EC 1.14.14.1, 1.14.13.n7
  an organic molecule + reduced [NADPH--hemoprotein reductase] + O2 => an alcohol + oxidized [NADPH--hemoprotein reductase] + H2O + H(+) [RHEA:17149]
  (5Z,8Z,11Z)-eicosatrienoate + reduced [NADPH--hemoprotein reductase] + O2 => 19-hydroxy-(5Z,8Z,11Z)-eicosatrienoate + oxidized [NADPH--hemoprotein reductase] + H2O + H(+) [RHEA:50076]
  (5Z,8Z,11Z,14Z,17Z)-eicosapentaenoate + reduced [NADPH--hemoprotein reductase] + O2 => 19-hydroxy-(5Z,8Z,11Z,14Z,17Z)-eicosapentaenoate + oxidized [NADPH--hemoprotein reductase] + H2O + H(+) [RHEA:39787]
  (4Z,7Z,10Z,13Z,16Z,19Z)-docosahexaenoate + reduced [NADPH--hemoprotein reductase] + O2 => 21-hydroxy-(4Z,7Z,10Z,13Z,16Z,19Z)-docosahexaenoate + oxidized [NADPH--hemoprotein reductase] + H2O + H(+) [RHEA:50088]
  dodecanoate + reduced [NADPH--hemoprotein reductase] + O2 => 11-hydroxydodecanoate + oxidized [NADPH--hemoprotein reductase] + H2O + H(+) [RHEA:39751]
  tetradecanoate + reduced [NADPH--hemoprotein reductase] + O2 => 13-hydroxytetradecanoate + oxidized [NADPH--hemoprotein reductase] + H2O + H(+) [RHEA:50096]
  4-nitrophenol + NADPH + O2 + H(+) => 4-nitrocatechol + NADP(+) + H2O [RHEA:26205]
  Cofactors: heme
  Regulation: The omega-1 hydroxylase activity is stimulated by cytochrome b5.
  Location: Endoplasmic reticulum membrane; Peripheral membrane protein. Microsome membrane; Peripheral membrane protein. Mitochondrion inner membrane; Peripheral membrane protein
  Evidence for the pathway: by similarity
